Pathway figure: Benefits of physical exercise (PE) act through or require a healthy, functional endothelium (beige cells)
Paper: An endothelial link between the benefits of physical exercise in dementia. Lianne J Trigiani, et al. J Cereb Blood Flow Metab. 2017 Aug;37(8):2649-2664. PMC5536816, F3
Automatic matches of the figure's words to Homo sapiens gene names (unchecked): BDNF, MT-CO2, LRP1, CTNNB1, SOD1, SIRT3, SOD3, ICAM1, VCAM1

Caption: Benefits of physical exercise (PE) act through or require a healthy, functional endothelium (beige cells). Items written in green are upregulated or improved by PE, while those written in red are decreased or downregulated. PE increases the bioavailability of NO, which is synthesized by eNOS in endothelial cells. PE improves quality and increases quantity of sleep, which can facilitate clearance of toxic protein aggregates including amyloid and hyperphosphorylated tau by the glymphatic system. This clearance prevents amyloid from activating astrocytes (green cell), and thus prevents proinflammatory mediators from entering blood vessels and damaging the endothelium. PE can increase LRP-1 and decrease RAGE found on endothelial cells. PE improves CBF, which can in turn decrease the amount of cerebral amyloid angiopathy (CAA) around vessels and thus improve endothelial cell health. PE can decrease TNF-α and IL-1 levels in the periphery, as well as intracellular adhesion molecule (ICAM-1) and vascular cell adhesion molecule 1 (VCAM-1), which could prevent the transcription of proinflammatory proteins and entry of leukocytes across the BBB. PE increases the activity of superoxide dismutase (SOD) enzymes and SIRT3 in mitochondria (peach cell), keeping ROS at low levels that will not negatively impact endothelial cell function. PE has been shown to upregulate GULT1 receptors found on endothelial cells, allowing more glucose into the brain. When glucose enters oligodendrocytes (orange cell) it is converted into lipids that are used to synthesize myelin. Another key component to myelin synthesis is lactate, which is upregulated by PE and enters the brain through MCT1 receptors found on endothelial cells. PE increases both brain derived neurotrophic factor (BDNF) and vascular endothelial growth factor (VEGF) transcription in endothelial cells, as well as activation of the Wnt/β-catenin pathway, which synthesizes β-catenin that is part of the structure of tight junctions between endothelial cells. These mechanisms may be important for neurogenesis and angiogenesis. Akt: protein kinase B; PI3K: phosphatidylinositol 3-kinase; SIRT3: sirtuin 3; HIF-1α: hypoxia-inducible factor 1α; IL-1β: interleukin 1β; TNF-α: tumor necrosis factor alpha; COX-2: cycloxygenase 2.
